Targeting Molecular Pathways in Breast Cancer Using Plant-Derived Bioactive Compounds: A Comprehensive Review
Targeting Molecular Pathways in Breast Cancer Using Plant-Derived Bioactive Compounds: A Comprehensive Review. Itqan Athaya Al Khalily, et al. J Exp Pharmacol. 2025;17(NA). PMC12203236, F2

Breast Cancer Signaling Pathway Mechanism and Compound or Extract Intervention in Cell Regulation

Text mining of the figure suggests these Homo sapiens genes: STAT3, EGFR, PTEN, MTOR, SKP2
